Complex: WHY2 complex
Organism: Arabidopsis thaliana
Complex Portal accession: CPX-3584
Also called: Whirly-2 complex; Whirly 2 complex
Assembly: Homotetramer

Modulates DNA repair in plant mitochondria by binding single-stranded DNA in a non-sequence-specific manner.

Gene Ontology: mRNA binding (GO:0003729); DNA repair (GO:0006281); DNA repair complex (GO:1990391); single-stranded DNA binding (GO:0003697); mitochondrion (GO:0005739)

Components:
1. WHY2 (Single-stranded DNA-binding protein WHY2, mitochondrial, UniProt Q8VYF7), 4 copies

PDB structures: 4kop
Evidence: physical interaction evidence used in manual assertion (ECO:0000353)